Organism: Homo sapiens

Regulation collected from pathway and interaction resources:
- Binding partners, no direction known: MDFI [HPRD, SPIKE; PMID 16189514, 16713569]

Intercellular roles and location: adhesion, cell adhesion, cell surface, intracellular, plasma membrane transmembrane, transmembrane, transmembrane predicted

Target: LRRN4
Identifier: Q8WUT4
Protein name: Leucine-rich repeat neuronal protein 4